Reaction: S-Adenosyl-L-homocysteine + Cephamycin C <-> S-Adenosyl-L-methionine + 7a-Hydroxy-o-carbamoyl-deacetylcephalosporin C (SABIO-RK)